Reaction: 2-iminobutanoate (MNXM145836) + H2O (WATER) = 2-oxobutanoate (MNXM159) + NH4(+) (MNXM729302)
Mass and charge balanced.

The same reaction in each source database:
- KEGG: 2-Iminobutanoate + H2O <=> 2-Oxobutanoate + Ammonia
- MetaCyc: 2-iminobutanoate + H2O => 2-oxobutanoate + ammonium
- Rhea: 2-iminobutanoate + H2O = 2-oxobutanoate + NH4(+)
- ModelSEED: H2O + 2-iminobutanoate = NH3 + 2-Oxobutyrate

Names: 2-iminobutanoate aminohydrolase; 2-iminobutanoate/2-iminopropanoate deaminase; threonine ammonia-lyase
EC numbers: 3.5.99.10 (2-iminobutanoate/2-iminopropanoate deaminase); 4.3.1.19 (threonine ammonia-lyase)
Source identifiers: KEGG R11098, MetaCyc RXN-15123, Rhea 39975, ModelSEED rxn43798
MetaNetX MNXR114398
